Equation: adenosine 2',5'-bisphosphate + H2O = AMP + phosphate
Participants:
- adenosine 2',5'-bisphosphate [adenosine 2',5'-bisphosphate(4−)]: CHEBI:194156; formula C10H11N5O10P2, charge -4; SMILES Nc1ncnc2c1ncn2[C@@H]1O[C@H](COP(=O)([O-])[O-])[C@@H](O)[C@H]1OP(=O)([O-])[O-]
- H2O [water]: CHEBI:15377; formula H2O, charge 0; SMILES O
- AMP [adenosine 5'-monophosphate(2−)]: CHEBI:456215; formula C10H12N5O7P, charge -2; SMILES Nc1ncnc2c1ncn2[C@@H]1O[C@H](COP(=O)([O-])[O-])[C@@H](O)[C@H]1O
- phosphate [hydrogenphosphate]: CHEBI:43474; formula HO4P, charge -2; SMILES O=P([O-])([O-])O
Reaction SMILES (left to right): NC1=NC=NC2=C1N=CN2[C@@H]1O[C@H](COP(=O)([O-])[O-])[C@@H](O)[C@H]1OP(=O)([O-])[O-].[H]O[H]>>NC1=NC=NC2=C1N=CN2[C@@H]1O[C@H](COP(=O)([O-])[O-])[C@@H](O)[C@H]1O.O=P([O-])([O-])O
Status: approved, chemically balanced.

Enzymes curated in Swiss-Prot (18 proteins, 13 organisms):
- Arabidopsis thaliana (Mouse-ear cress): SAL1 (Q42546; physiological direction left-to-right; experimental; PMID:8721754); SAL4 (Q84VY5; physiological direction left-to-right; by similarity); SAL3 (Q8GY63; physiological direction left-to-right; by similarity); At4g05090 (Q9M0Y6; physiological direction left-to-right; by similarity)
- Homo sapiens (Human): BPNT1 (O95861; physiological direction left-to-right; experimental; PMID:10675562)
- Oryza sativa (Rice): RHL (P0C5A3; physiological direction left-to-right; experimental; PMID:7493934)
- Rattus norvegicus (Rat): Bpnt1 (Q9Z1N4; physiological direction left-to-right; experimental; PMID:10347153)
- Saccharomyces cerevisiae (strain ATCC 204508 / S288c) (Baker's yeast): MET22 (P32179; physiological direction left-to-right; experimental; PMID:7809627)
- Schizosaccharomyces pombe (strain 972 / ATCC 24843) (Fission yeast): tol1 (O94505; physiological direction left-to-right; experimental; PMID:10850973)
- Aspergillus nidulans (strain FGSC A4 / ATCC 38163 / CBS 112.46 / NRRL 194 / M139) (Emericella nidulans): AN1769 (Q5BCG1; physiological direction left-to-right; by similarity)
- Bos taurus (Bovine): BPNT1 (Q3ZCK3; physiological direction left-to-right; by similarity)
- Candida albicans (strain SC5314 / ATCC MYA-2876) (Yeast): HAL21 (P0CY20; physiological direction left-to-right; by similarity); HAL22 (Q59XQ1; physiological direction left-to-right; by similarity)
- Candida albicans (strain WO-1) (Yeast): HAL21 (P0CY21; physiological direction left-to-right; by similarity)
- Dictyostelium discoideum (Social amoeba): DDB_G0268652 (Q55F34; physiological direction left-to-right; by similarity); bpnt1 (Q869K3; physiological direction left-to-right; by similarity)
- Mus musculus (Mouse): Bpnt1 (Q9Z0S1; physiological direction left-to-right; by similarity)
- Oryza sativa subsp. japonica (Rice): Os12g0183300 (Q2QWT4; physiological direction left-to-right; by similarity)

Literature: PMID:7809627, PMID:7493934

Enzyme classification: EC 3.1.3.7, 3'(2'),5'-bisphosphate nucleotidase
Rhea entry RHEA:77643.
